Curated chemical-gene interactions, Comparative Toxicogenomics Database (part 3 of 7)
Organism: Mus musculus

- [the compound results in increased abundance of N-(1,3-dimethylbutyl)-N'-phenyl-p-phenylenediamine quinone] which results in increased expression of FADS3 mRNA (PMID 38574660)
- [the compound results in increased abundance of N-(1,3-dimethylbutyl)-N'-phenyl-p-phenylenediamine quinone] which results in increased expression of FAM104A mRNA (PMID 38574660)
- [the compound results in increased abundance of N-(1,3-dimethylbutyl)-N'-phenyl-p-phenylenediamine quinone] which results in increased expression of FAM131A mRNA (PMID 38574660)
- [the compound results in increased abundance of N-(1,3-dimethylbutyl)-N'-phenyl-p-phenylenediamine quinone] which results in decreased expression of FAM13A mRNA (PMID 38574660)
- [the compound results in increased abundance of N-(1,3-dimethylbutyl)-N'-phenyl-p-phenylenediamine quinone] which results in increased expression of FAM170B mRNA (PMID 38574660)
- [the compound results in increased abundance of N-(1,3-dimethylbutyl)-N'-phenyl-p-phenylenediamine quinone] which results in increased expression of FAM187A mRNA (PMID 38574660)
- [the compound results in increased abundance of N-(1,3-dimethylbutyl)-N'-phenyl-p-phenylenediamine quinone] which results in increased expression of FAM187B mRNA (PMID 38574660)
- [the compound results in increased abundance of N-(1,3-dimethylbutyl)-N'-phenyl-p-phenylenediamine quinone] which results in decreased expression of FAM210B mRNA (PMID 38574660)
- [the compound results in increased abundance of N-(1,3-dimethylbutyl)-N'-phenyl-p-phenylenediamine quinone] which results in decreased expression of FAM217B mRNA (PMID 38574660)
- [the compound results in increased abundance of N-(1,3-dimethylbutyl)-N'-phenyl-p-phenylenediamine quinone] which results in increased expression of FAM222B mRNA (PMID 38574660)
- [the compound results in increased abundance of N-(1,3-dimethylbutyl)-N'-phenyl-p-phenylenediamine quinone] which results in increased expression of FAM50B mRNA (PMID 38574660)
- [the compound results in increased abundance of N-(1,3-dimethylbutyl)-N'-phenyl-p-phenylenediamine quinone] which results in decreased expression of FAM78B mRNA (PMID 38574660)
- [the compound results in increased abundance of N-(1,3-dimethylbutyl)-N'-phenyl-p-phenylenediamine quinone] which results in increased expression of FAM83E mRNA (PMID 38574660)
- [the compound results in increased abundance of N-(1,3-dimethylbutyl)-N'-phenyl-p-phenylenediamine quinone] which results in decreased expression of FAR2 mRNA (PMID 38574660)
- [the compound results in increased abundance of N-(1,3-dimethylbutyl)-N'-phenyl-p-phenylenediamine quinone] which results in decreased expression of FASTKD1 mRNA (PMID 38574660)
- [the compound results in increased abundance of N-(1,3-dimethylbutyl)-N'-phenyl-p-phenylenediamine quinone] which results in decreased expression of FBXL3 mRNA (PMID 38574660)
- [the compound results in increased abundance of N-(1,3-dimethylbutyl)-N'-phenyl-p-phenylenediamine quinone] which results in decreased expression of FBXO11 mRNA (PMID 38574660)
- [the compound results in increased abundance of N-(1,3-dimethylbutyl)-N'-phenyl-p-phenylenediamine quinone] which results in increased expression of FBXO2 mRNA (PMID 38574660)
- [the compound results in increased abundance of N-(1,3-dimethylbutyl)-N'-phenyl-p-phenylenediamine quinone] which results in decreased expression of FBXO3 mRNA (PMID 38574660)
- [the compound results in increased abundance of N-(1,3-dimethylbutyl)-N'-phenyl-p-phenylenediamine quinone] which results in increased expression of FBXO46 mRNA (PMID 38574660)
- [the compound results in increased abundance of N-(1,3-dimethylbutyl)-N'-phenyl-p-phenylenediamine quinone] which results in increased expression of FBXW9 mRNA (PMID 38574660)
- [the compound results in increased abundance of N-(1,3-dimethylbutyl)-N'-phenyl-p-phenylenediamine quinone] which results in increased expression of FCGBP mRNA (PMID 38574660)
- [the compound results in increased abundance of N-(1,3-dimethylbutyl)-N'-phenyl-p-phenylenediamine quinone] which results in decreased expression of FCHO2 mRNA (PMID 38574660)
- [the compound results in increased abundance of N-(1,3-dimethylbutyl)-N'-phenyl-p-phenylenediamine quinone] which results in decreased expression of FCHSD2 mRNA (PMID 38574660)
- [the compound results in increased abundance of N-(1,3-dimethylbutyl)-N'-phenyl-p-phenylenediamine quinone] which results in increased expression of FEM1AL mRNA (PMID 38574660)
- [the compound results in increased abundance of N-(1,3-dimethylbutyl)-N'-phenyl-p-phenylenediamine quinone] which results in decreased expression of FERMT2 mRNA (PMID 38574660)
- [the compound results in increased abundance of N-(1,3-dimethylbutyl)-N'-phenyl-p-phenylenediamine quinone] which results in increased expression of FHIT mRNA (PMID 38574660)
- [the compound results in increased abundance of N-(1,3-dimethylbutyl)-N'-phenyl-p-phenylenediamine quinone] which results in decreased expression of FIGNL1 mRNA (PMID 38574660)
- [the compound results in increased abundance of N-(1,3-dimethylbutyl)-N'-phenyl-p-phenylenediamine quinone] which results in decreased expression of FKBP3 mRNA (PMID 38574660)
- [the compound results in increased abundance of N-(1,3-dimethylbutyl)-N'-phenyl-p-phenylenediamine quinone] which results in increased expression of FMNL1 mRNA (PMID 38574660)
- [the compound results in increased abundance of N-(1,3-dimethylbutyl)-N'-phenyl-p-phenylenediamine quinone] which results in decreased expression of FNIP2 mRNA (PMID 38574660)
- [the compound results in increased abundance of N-(1,3-dimethylbutyl)-N'-phenyl-p-phenylenediamine quinone] which results in increased expression of FOXJ1 mRNA (PMID 38574660)
- [the compound results in increased abundance of N-(1,3-dimethylbutyl)-N'-phenyl-p-phenylenediamine quinone] which results in decreased expression of FOXN2 mRNA (PMID 38574660)
- [the compound results in increased abundance of N-(1,3-dimethylbutyl)-N'-phenyl-p-phenylenediamine quinone] which results in decreased expression of FRMD4A mRNA (PMID 38574660)
- [the compound results in increased abundance of N-(1,3-dimethylbutyl)-N'-phenyl-p-phenylenediamine quinone] which results in decreased expression of FRMD6 mRNA (PMID 38574660)
- [the compound results in increased abundance of N-(1,3-dimethylbutyl)-N'-phenyl-p-phenylenediamine quinone] which results in decreased expression of FRMPD1 mRNA (PMID 38574660)
- [the compound results in increased abundance of N-(1,3-dimethylbutyl)-N'-phenyl-p-phenylenediamine quinone] which results in decreased expression of FRS2 mRNA (PMID 38574660)
- [the compound results in increased abundance of N-(1,3-dimethylbutyl)-N'-phenyl-p-phenylenediamine quinone] which results in increased expression of FRS3OS mRNA (PMID 38574660)
- [the compound results in increased abundance of N-(1,3-dimethylbutyl)-N'-phenyl-p-phenylenediamine quinone] which results in decreased expression of FRZB mRNA (PMID 38574660)
- [the compound results in increased abundance of N-(1,3-dimethylbutyl)-N'-phenyl-p-phenylenediamine quinone] which results in increased expression of FSCN3 mRNA (PMID 38574660)
- [the compound results in increased abundance of N-(1,3-dimethylbutyl)-N'-phenyl-p-phenylenediamine quinone] which results in decreased expression of FYB2 mRNA (PMID 38574660)
- [the compound results in increased abundance of N-(1,3-dimethylbutyl)-N'-phenyl-p-phenylenediamine quinone] which results in decreased expression of FYN mRNA (PMID 38574660)
- [the compound results in increased abundance of N-(1,3-dimethylbutyl)-N'-phenyl-p-phenylenediamine quinone] which results in increased expression of FZR1 mRNA (PMID 38574660)
- [the compound results in increased abundance of N-(1,3-dimethylbutyl)-N'-phenyl-p-phenylenediamine quinone] which results in increased expression of GALK1 mRNA (PMID 38574660)
- [the compound results in increased abundance of N-(1,3-dimethylbutyl)-N'-phenyl-p-phenylenediamine quinone] which results in decreased expression of GALNT1 mRNA (PMID 38574660)
- [the compound results in increased abundance of N-(1,3-dimethylbutyl)-N'-phenyl-p-phenylenediamine quinone] which results in increased expression of GALNT10 mRNA (PMID 38574660)
- [the compound results in increased abundance of N-(1,3-dimethylbutyl)-N'-phenyl-p-phenylenediamine quinone] which results in increased expression of GARIN3 mRNA (PMID 38574660)
- [the compound results in increased abundance of N-(1,3-dimethylbutyl)-N'-phenyl-p-phenylenediamine quinone] which results in increased expression of GARIN5A mRNA (PMID 38574660)
- [the compound results in increased abundance of N-(1,3-dimethylbutyl)-N'-phenyl-p-phenylenediamine quinone] which results in increased expression of GATA2 mRNA (PMID 38574660)
- [the compound results in increased abundance of N-(1,3-dimethylbutyl)-N'-phenyl-p-phenylenediamine quinone] which results in decreased expression of GATM mRNA (PMID 38574660)
- [the compound results in increased abundance of N-(1,3-dimethylbutyl)-N'-phenyl-p-phenylenediamine quinone] which results in decreased expression of GCA mRNA (PMID 38574660)
- [the compound results in increased abundance of N-(1,3-dimethylbutyl)-N'-phenyl-p-phenylenediamine quinone] which results in increased expression of GDPD5 mRNA (PMID 38574660)
- [the compound results in increased abundance of N-(1,3-dimethylbutyl)-N'-phenyl-p-phenylenediamine quinone] which results in increased expression of GEMIN4 mRNA (PMID 38574660)
- [the compound results in increased abundance of N-(1,3-dimethylbutyl)-N'-phenyl-p-phenylenediamine quinone] which results in increased expression of GGN mRNA (PMID 38574660)
- [the compound results in increased abundance of N-(1,3-dimethylbutyl)-N'-phenyl-p-phenylenediamine quinone] which results in increased expression of GHRL mRNA (PMID 38574660)
- [the compound results in increased abundance of N-(1,3-dimethylbutyl)-N'-phenyl-p-phenylenediamine quinone] which results in increased expression of GINS2 mRNA (PMID 38574660)
- [the compound results in increased abundance of N-(1,3-dimethylbutyl)-N'-phenyl-p-phenylenediamine quinone] which results in decreased expression of GINS3 mRNA (PMID 38574660)
- [the compound results in increased abundance of N-(1,3-dimethylbutyl)-N'-phenyl-p-phenylenediamine quinone] which results in decreased expression of GJA1 mRNA (PMID 38574660)
- [the compound results in increased abundance of N-(1,3-dimethylbutyl)-N'-phenyl-p-phenylenediamine quinone] which results in decreased expression of GK5 mRNA (PMID 38574660)
- [the compound results in increased abundance of N-(1,3-dimethylbutyl)-N'-phenyl-p-phenylenediamine quinone] which results in decreased expression of GLS mRNA (PMID 38574660)
- [the compound results in increased abundance of N-(1,3-dimethylbutyl)-N'-phenyl-p-phenylenediamine quinone] which results in decreased expression of GLUD1 mRNA (PMID 38574660)
- [the compound results in increased abundance of N-(1,3-dimethylbutyl)-N'-phenyl-p-phenylenediamine quinone] which results in decreased expression of GNAI3 mRNA (PMID 38574660)
- [the compound results in increased abundance of N-(1,3-dimethylbutyl)-N'-phenyl-p-phenylenediamine quinone] which results in decreased expression of GNAI3 protein (PMID 38574660)
- [the compound results in increased abundance of N-(1,3-dimethylbutyl)-N'-phenyl-p-phenylenediamine quinone] which results in increased expression of GNB1L mRNA (PMID 38574660)
- [the compound results in increased abundance of N-(1,3-dimethylbutyl)-N'-phenyl-p-phenylenediamine quinone] which results in decreased expression of GNG12 mRNA (PMID 38574660)
- [the compound results in increased abundance of N-(1,3-dimethylbutyl)-N'-phenyl-p-phenylenediamine quinone] which results in decreased expression of GNPTAB mRNA (PMID 38574660)
- [the compound results in increased abundance of N-(1,3-dimethylbutyl)-N'-phenyl-p-phenylenediamine quinone] which results in decreased expression of GPAM mRNA (PMID 38574660)
- [the compound results in increased abundance of N-(1,3-dimethylbutyl)-N'-phenyl-p-phenylenediamine quinone] which results in increased expression of GPANK1 mRNA (PMID 38574660)
- [the compound results in increased abundance of N-(1,3-dimethylbutyl)-N'-phenyl-p-phenylenediamine quinone] which results in decreased expression of GPC4 mRNA (PMID 38574660)
- [the compound results in increased abundance of N-(1,3-dimethylbutyl)-N'-phenyl-p-phenylenediamine quinone] which results in increased expression of GPR108 mRNA (PMID 38574660)
- [the compound results in increased abundance of N-(1,3-dimethylbutyl)-N'-phenyl-p-phenylenediamine quinone] which results in increased expression of GPR62 mRNA (PMID 38574660)
- [the compound results in increased abundance of N-(1,3-dimethylbutyl)-N'-phenyl-p-phenylenediamine quinone] which results in decreased expression of GPRASP1 mRNA (PMID 38574660)
- [the compound results in increased abundance of N-(1,3-dimethylbutyl)-N'-phenyl-p-phenylenediamine quinone] which results in decreased expression of GPRASP2 mRNA (PMID 38574660)
- [the compound results in increased abundance of N-(1,3-dimethylbutyl)-N'-phenyl-p-phenylenediamine quinone] which results in increased expression of GPX4 mRNA (PMID 38574660)
- [the compound results in increased abundance of N-(1,3-dimethylbutyl)-N'-phenyl-p-phenylenediamine quinone] which results in increased expression of GRIN2B mRNA (PMID 38574660)
- [the compound results in increased abundance of N-(1,3-dimethylbutyl)-N'-phenyl-p-phenylenediamine quinone] which results in increased expression of GRIN2D mRNA (PMID 38574660)
- [the compound results in increased abundance of N-(1,3-dimethylbutyl)-N'-phenyl-p-phenylenediamine quinone] which results in increased expression of GSDMCL-PS mRNA (PMID 38574660)
- [the compound results in increased abundance of N-(1,3-dimethylbutyl)-N'-phenyl-p-phenylenediamine quinone] which results in decreased expression of GSTA4 mRNA (PMID 38574660)
- [the compound results in increased abundance of N-(1,3-dimethylbutyl)-N'-phenyl-p-phenylenediamine quinone] which results in decreased expression of GSTK1 mRNA (PMID 38574660)
- [the compound results in increased abundance of N-(1,3-dimethylbutyl)-N'-phenyl-p-phenylenediamine quinone] which results in decreased expression of GSTM2 mRNA (PMID 38574660)
- [the compound results in increased abundance of N-(1,3-dimethylbutyl)-N'-phenyl-p-phenylenediamine quinone] which results in decreased expression of GSTM6 mRNA (PMID 38574660)
- [the compound results in increased abundance of N-(1,3-dimethylbutyl)-N'-phenyl-p-phenylenediamine quinone] which results in decreased expression of GSTM7 mRNA (PMID 38574660)
- [the compound results in increased abundance of N-(1,3-dimethylbutyl)-N'-phenyl-p-phenylenediamine quinone] which results in increased expression of H1F7 mRNA (PMID 38574660)
- [the compound results in increased abundance of N-(1,3-dimethylbutyl)-N'-phenyl-p-phenylenediamine quinone] which results in increased expression of H2AB3 mRNA (PMID 38574660)
- [the compound results in increased abundance of N-(1,3-dimethylbutyl)-N'-phenyl-p-phenylenediamine quinone] which results in increased expression of H2AL1B mRNA (PMID 38574660)
- [the compound results in increased abundance of N-(1,3-dimethylbutyl)-N'-phenyl-p-phenylenediamine quinone] which results in increased expression of H2AL1M mRNA (PMID 38574660)
- [the compound results in increased abundance of N-(1,3-dimethylbutyl)-N'-phenyl-p-phenylenediamine quinone] which results in increased expression of H2AL1N mRNA (PMID 38574660)
- [the compound results in increased abundance of N-(1,3-dimethylbutyl)-N'-phenyl-p-phenylenediamine quinone] which results in increased expression of H2AL2A mRNA (PMID 38574660)
- [the compound results in increased abundance of N-(1,3-dimethylbutyl)-N'-phenyl-p-phenylenediamine quinone] which results in increased expression of H2BL1 mRNA (PMID 38574660)
- [the compound results in increased abundance of N-(1,3-dimethylbutyl)-N'-phenyl-p-phenylenediamine quinone] which results in decreased expression of HACD3 mRNA (PMID 38574660)
- [the compound results in increased abundance of N-(1,3-dimethylbutyl)-N'-phenyl-p-phenylenediamine quinone] which results in increased expression of HAP1 mRNA (PMID 38574660)
- [the compound results in increased abundance of N-(1,3-dimethylbutyl)-N'-phenyl-p-phenylenediamine quinone] which results in decreased expression of HAUS6 mRNA (PMID 38574660)
- [the compound results in increased abundance of N-(1,3-dimethylbutyl)-N'-phenyl-p-phenylenediamine quinone] which results in decreased expression of HCFC1 mRNA (PMID 38574660)
- [the compound results in increased abundance of N-(1,3-dimethylbutyl)-N'-phenyl-p-phenylenediamine quinone] which results in increased expression of HEG1 mRNA (PMID 38574660)
- [the compound results in increased abundance of N-(1,3-dimethylbutyl)-N'-phenyl-p-phenylenediamine quinone] which results in decreased expression of HELLS mRNA (PMID 38574660)
- [the compound results in increased abundance of N-(1,3-dimethylbutyl)-N'-phenyl-p-phenylenediamine quinone] which results in decreased expression of HEPACAM2 mRNA (PMID 38574660)
- [the compound results in increased abundance of N-(1,3-dimethylbutyl)-N'-phenyl-p-phenylenediamine quinone] which results in decreased expression of HES1 mRNA (PMID 38574660)
- [the compound results in increased abundance of N-(1,3-dimethylbutyl)-N'-phenyl-p-phenylenediamine quinone] which results in decreased expression of HFM1 mRNA (PMID 38574660)
- [the compound results in increased abundance of N-(1,3-dimethylbutyl)-N'-phenyl-p-phenylenediamine quinone] which results in decreased expression of HIF1A mRNA (PMID 38574660)
- [the compound results in increased abundance of N-(1,3-dimethylbutyl)-N'-phenyl-p-phenylenediamine quinone] which results in increased expression of HMCN2 mRNA (PMID 38574660)
- [the compound results in increased abundance of N-(1,3-dimethylbutyl)-N'-phenyl-p-phenylenediamine quinone] which results in decreased expression of HMG20A mRNA (PMID 38574660)
- [the compound results in increased abundance of N-(1,3-dimethylbutyl)-N'-phenyl-p-phenylenediamine quinone] which results in decreased expression of HMGB1 mRNA (PMID 38574660)
- [the compound results in increased abundance of N-(1,3-dimethylbutyl)-N'-phenyl-p-phenylenediamine quinone] which results in increased expression of HMGB1-RS17 mRNA (PMID 38574660)
- [the compound results in increased abundance of N-(1,3-dimethylbutyl)-N'-phenyl-p-phenylenediamine quinone] which results in decreased expression of HMGB3 mRNA (PMID 38574660)
- [the compound results in increased abundance of N-(1,3-dimethylbutyl)-N'-phenyl-p-phenylenediamine quinone] which results in decreased expression of HMGN2 mRNA (PMID 38574660)
- [the compound results in increased abundance of N-(1,3-dimethylbutyl)-N'-phenyl-p-phenylenediamine quinone] which results in decreased expression of HMGN5 mRNA (PMID 38574660)
- [the compound results in increased abundance of N-(1,3-dimethylbutyl)-N'-phenyl-p-phenylenediamine quinone] which results in decreased expression of HNRNPDL mRNA (PMID 38574660)
- [the compound results in increased abundance of N-(1,3-dimethylbutyl)-N'-phenyl-p-phenylenediamine quinone] which results in decreased expression of HOOK3 mRNA (PMID 38574660)
- [the compound results in increased abundance of N-(1,3-dimethylbutyl)-N'-phenyl-p-phenylenediamine quinone] which results in increased expression of HOTAIRM1 mRNA (PMID 38574660)
- [the compound results in increased abundance of N-(1,3-dimethylbutyl)-N'-phenyl-p-phenylenediamine quinone] which results in increased expression of HPCAL4 mRNA (PMID 38574660)
- [the compound results in increased abundance of N-(1,3-dimethylbutyl)-N'-phenyl-p-phenylenediamine quinone] which results in increased expression of HSPB7 mRNA (PMID 38574660)
- [the compound results in increased abundance of N-(1,3-dimethylbutyl)-N'-phenyl-p-phenylenediamine quinone] which results in increased expression of HSPB9 mRNA (PMID 38574660)
- [the compound results in increased abundance of N-(1,3-dimethylbutyl)-N'-phenyl-p-phenylenediamine quinone] which results in increased expression of HSPBP1 mRNA (PMID 38574660)
- [the compound results in increased abundance of N-(1,3-dimethylbutyl)-N'-phenyl-p-phenylenediamine quinone] which results in decreased expression of HTATSF1 mRNA (PMID 38574660)
- [the compound results in increased abundance of N-(1,3-dimethylbutyl)-N'-phenyl-p-phenylenediamine quinone] which results in increased expression of HYPM mRNA (PMID 38574660)
- [the compound results in increased abundance of N-(1,3-dimethylbutyl)-N'-phenyl-p-phenylenediamine quinone] which results in decreased expression of IBTK mRNA (PMID 38574660)
- [the compound results in increased abundance of N-(1,3-dimethylbutyl)-N'-phenyl-p-phenylenediamine quinone] which results in increased expression of IDE mRNA (PMID 38574660)
- [the compound results in increased abundance of N-(1,3-dimethylbutyl)-N'-phenyl-p-phenylenediamine quinone] which results in increased expression of IFT27 mRNA (PMID 38574660)
- [the compound results in increased abundance of N-(1,3-dimethylbutyl)-N'-phenyl-p-phenylenediamine quinone] which results in increased expression of IFT43 mRNA (PMID 38574660)
- [the compound results in increased abundance of N-(1,3-dimethylbutyl)-N'-phenyl-p-phenylenediamine quinone] which results in increased expression of IGFBP5 mRNA (PMID 38574660)
- [the compound results in increased abundance of N-(1,3-dimethylbutyl)-N'-phenyl-p-phenylenediamine quinone] which results in decreased expression of ILDR1 mRNA (PMID 38574660)
- [the compound results in increased abundance of N-(1,3-dimethylbutyl)-N'-phenyl-p-phenylenediamine quinone] which results in increased expression of INPP5D mRNA (PMID 38574660)
- [the compound results in increased abundance of N-(1,3-dimethylbutyl)-N'-phenyl-p-phenylenediamine quinone] which results in increased expression of INPP5J mRNA (PMID 38574660)
- [the compound results in increased abundance of N-(1,3-dimethylbutyl)-N'-phenyl-p-phenylenediamine quinone] which results in decreased expression of INTS2 mRNA (PMID 38574660)
- [the compound results in increased abundance of N-(1,3-dimethylbutyl)-N'-phenyl-p-phenylenediamine quinone] which results in decreased expression of IPO7 mRNA (PMID 38574660)
- [the compound results in increased abundance of N-(1,3-dimethylbutyl)-N'-phenyl-p-phenylenediamine quinone] which results in increased expression of IQCF1 mRNA (PMID 38574660)
- [the compound results in increased abundance of N-(1,3-dimethylbutyl)-N'-phenyl-p-phenylenediamine quinone] which results in increased expression of IQCF6 mRNA (PMID 38574660)
- [the compound results in increased abundance of N-(1,3-dimethylbutyl)-N'-phenyl-p-phenylenediamine quinone] which results in increased expression of IRF8 mRNA (PMID 38574660)
- [the compound results in increased abundance of N-(1,3-dimethylbutyl)-N'-phenyl-p-phenylenediamine quinone] which results in increased expression of IRGC mRNA (PMID 38574660)
- [the compound results in increased abundance of N-(1,3-dimethylbutyl)-N'-phenyl-p-phenylenediamine quinone] which results in decreased expression of IRS1 mRNA (PMID 38574660)
- [the compound results in increased abundance of N-(1,3-dimethylbutyl)-N'-phenyl-p-phenylenediamine quinone] which results in decreased expression of ITGA6 mRNA (PMID 38574660)
- [the compound results in increased abundance of N-(1,3-dimethylbutyl)-N'-phenyl-p-phenylenediamine quinone] which results in increased expression of ITGB4 mRNA (PMID 38574660)
- [the compound results in increased abundance of N-(1,3-dimethylbutyl)-N'-phenyl-p-phenylenediamine quinone] which results in increased expression of ITPK1 mRNA (PMID 38574660)
- [the compound results in increased abundance of N-(1,3-dimethylbutyl)-N'-phenyl-p-phenylenediamine quinone] which results in increased expression of ITPR3OS mRNA (PMID 38574660)
- [the compound results in increased abundance of N-(1,3-dimethylbutyl)-N'-phenyl-p-phenylenediamine quinone] which results in decreased expression of IVD mRNA (PMID 38574660)
- [the compound results in increased abundance of N-(1,3-dimethylbutyl)-N'-phenyl-p-phenylenediamine quinone] which results in decreased expression of JADE1 mRNA (PMID 38574660)
- [the compound results in increased abundance of N-(1,3-dimethylbutyl)-N'-phenyl-p-phenylenediamine quinone] which results in decreased expression of JADE3 mRNA (PMID 38574660)
- [the compound results in increased abundance of N-(1,3-dimethylbutyl)-N'-phenyl-p-phenylenediamine quinone] which results in decreased expression of JAK1 mRNA (PMID 38574660)
- [the compound results in increased abundance of N-(1,3-dimethylbutyl)-N'-phenyl-p-phenylenediamine quinone] which results in increased expression of JAK3 mRNA (PMID 38574660)
- [the compound results in increased abundance of N-(1,3-dimethylbutyl)-N'-phenyl-p-phenylenediamine quinone] which results in increased expression of KANK3 mRNA (PMID 38574660)
- [the compound results in increased abundance of N-(1,3-dimethylbutyl)-N'-phenyl-p-phenylenediamine quinone] which results in decreased expression of KAT2B mRNA (PMID 38574660)
- [the compound results in increased abundance of N-(1,3-dimethylbutyl)-N'-phenyl-p-phenylenediamine quinone] which results in increased expression of KCNG4 mRNA (PMID 38574660)
- [the compound results in increased abundance of N-(1,3-dimethylbutyl)-N'-phenyl-p-phenylenediamine quinone] which results in increased expression of KCNJ9 mRNA (PMID 38574660)
- [the compound results in increased abundance of N-(1,3-dimethylbutyl)-N'-phenyl-p-phenylenediamine quinone] which results in increased expression of KCTD16 mRNA (PMID 38574660)
- [the compound results in increased abundance of N-(1,3-dimethylbutyl)-N'-phenyl-p-phenylenediamine quinone] which results in decreased expression of KDM6A mRNA (PMID 38574660)
- [the compound results in increased abundance of N-(1,3-dimethylbutyl)-N'-phenyl-p-phenylenediamine quinone] which results in decreased expression of KDM7A mRNA (PMID 38574660)
- [the compound results in increased abundance of N-(1,3-dimethylbutyl)-N'-phenyl-p-phenylenediamine quinone] which results in decreased expression of KHNYN mRNA (PMID 38574660)
- [the compound results in increased abundance of N-(1,3-dimethylbutyl)-N'-phenyl-p-phenylenediamine quinone] which results in increased expression of KIF18B mRNA (PMID 38574660)
- [the compound results in increased abundance of N-(1,3-dimethylbutyl)-N'-phenyl-p-phenylenediamine quinone] which results in increased expression of KIF19A mRNA (PMID 38574660)
- [the compound results in increased abundance of N-(1,3-dimethylbutyl)-N'-phenyl-p-phenylenediamine quinone] which results in decreased expression of KIF21A mRNA (PMID 38574660)
- [the compound results in increased abundance of N-(1,3-dimethylbutyl)-N'-phenyl-p-phenylenediamine quinone] which results in decreased expression of KIF4 mRNA (PMID 38574660)
- [the compound results in increased abundance of N-(1,3-dimethylbutyl)-N'-phenyl-p-phenylenediamine quinone] which results in decreased expression of KIF5B mRNA (PMID 38574660)
- [the compound results in increased abundance of N-(1,3-dimethylbutyl)-N'-phenyl-p-phenylenediamine quinone] which results in increased expression of KIFC3 mRNA (PMID 38574660)
- [the compound results in increased abundance of N-(1,3-dimethylbutyl)-N'-phenyl-p-phenylenediamine quinone] which results in decreased expression of KIT mRNA (PMID 38574660)

Compound: N-(1,3-dimethylbutyl)-N'-phenyl-1,4-phenylenediamine (MeSH C016096)
